Pathway: glycine biosynthesis
Organism: Hydrogenobacter thermophilus (strain DSM 6534 / IAM 12695 / TK-6)

Class: Amino-acid biosynthesis

Sub-pathway: glycine from L-serine
Step 1 of 1: Serine hydroxymethyltransferase, gene glyA (HTH_1832), UniProt D3DKC4, EC 2.1.2.1, 4.1.2.48
  (6R)-5,10-methylene-5,6,7,8-tetrahydrofolate + glycine + H2O = (6S)-5,6,7,8-tetrahydrofolate + L-serine [RHEA:15481]
  L-threonine = acetaldehyde + glycine [RHEA:19625]
  L-allo-threonine = acetaldehyde + glycine [RHEA:26209]
  Cofactors: pyridoxal 5'-phosphate
  Location: Cytoplasm
  Evidence for the pathway: by sequence model
